Pathway figure: TNFR1 signaling of cell survival/proinflammatory and apoptosis pathways. Upon TNF receptor activation, complexes I (survival pathway) and II (apoptosis) are formed
Paper: A systems biology approach to suppress TNF-induced proinflammatory gene expressions. Kentaro Hayashi, et al. Cell Commun Signal. 2013;11:84-84. PMC3832246, F1
Automatic matches of the figure's words to Homo sapiens gene names (unchecked): TNF, TNFAIP3, MMP3, VCAM1, CXCL10, MMP13, TRAF2, SHARPIN, TRADD, TRAF5, TRAF6, FADD

Caption: Schematic of TNFR1 signaling of cell survival/proinflammatory and apoptosis pathways. Upon TNF receptor activation, complexes I (survival pathway) and II (apoptosis) are formed. Complex I subsequently activates transcription factors, such as activator protein (AP)-1 and NF-κB through MAP kinases and IKK complex, respectively, which subsequently bind to promoter regions of genes to induce numerous proinflammatory genes.
